O-Mannosyl glycan biosynthesis

Organism: Saccharomyces cerevisiae S288C
Source: YMDB

Proteins
Dolichyl-phosphate-mannose--protein mannosyltransferase 3 (PMT3, YOR321W, P47190); Dolichyl-phosphate-mannose--protein mannosyltransferase 2 (PMT2, YAL023C, P31382); Dolichyl-phosphate-mannose--protein mannosyltransferase 6 (PMT6, YGR199W, P42934); Dolichyl-phosphate-mannose--protein mannosyltransferase 1 (PMT1, YDL095W, P33775); Dolichyl-phosphate-mannose--protein mannosyltransferase 5 (PMT5, YDL093W, P52867); Dolichyl-phosphate-mannose--protein mannosyltransferase 4 (PMT4, YJR143C, P46971); Probable dolichyl-phosphate-mannose--protein mannosyltransferase 7 (PMT7, Q06644)